Drug group: Antifibrinolytic
KEGG drug group DG02012

## Class
  Blood modifier agent
  DG02016  Hemostatics

## Members
  Plasmin inhibitor
  D00160  Aminocaproic acid (USP/INN); Epsilon-Aminocaproic acid (JAN)  <US>
  D01136  Tranexamic acid (JP19/USP/INN)  <JP/US>
  D07568  Aminomethylbenzoic acid
  Serine protease inhibitor
  DG00165  Camostat
  D07606  Camostat (INN)
  D01766  Camostat mesilate (JP19)  <JP>
  DG01896  Nafamostat
  D08240  Nafamostat (INN)
  D01670  Nafamostat mesylate (USAN); Nafamostat mesilate (JP19)  <JP>
  D11100  Sepimostat mesilate (JAN)
  D02971  Aprotinin (USP/INN)
